Pathway: NAD(+) biosynthesis
Organism: Thermus thermophilus (strain ATCC BAA-163 / DSM 7039 / HB27)

Class: Cofactor biosynthesis

Sub-pathway: deamido-NAD(+) from nicotinate D-ribonucleotide
Step 1 of 1: Probable nicotinate-nucleotide adenylyltransferase, gene nadD (TT_C1421), UniProt Q72HR5, EC 2.7.7.18
  nicotinate beta-D-ribonucleotide + ATP + H(+) = deamido-NAD(+) + diphosphate [RHEA:22860]
  Evidence for the pathway: by sequence model

Sub-pathway: quinolinate from iminoaspartate
Step 1 of 1: Quinolinate synthase, gene nadA (TT_C0620), UniProt Q72JZ8, EC 2.5.1.72
  iminosuccinate + dihydroxyacetone phosphate => quinolinate + phosphate + 2 H2O + H(+) [RHEA:25888]
  Cofactors: [4Fe-4S] cluster
  Location: Cytoplasm
  Function: Catalyzes the condensation of iminoaspartate with dihydroxyacetone phosphate to form quinolinate.
  Evidence for the pathway: by sequence model
